# Canthiumine
KEGG compound C10000

## Properties
  Formula: C33H36N4O4
  Exact mass: 552.2737
  Mol weight: 552.66

## Cross-references
  CAS: 26195-90-4
  PubChem: 12186
  ChEBI: 3364
  KNApSAcK: C00001995
  J-GLOBAL: J2.771.463C
